Relations of Homo sapiens 1-O-acyl-sn-glycero-3-phosphocholine(1+) in HumanCyc, through Pathway Commons
These relations were computed from reaction records, so a cited paper may support only one of the underlying steps.

1-O-acyl-sn-glycero-3-phosphocholine(1+) is produced from sterol.
1-O-acyl-sn-glycero-3-phosphocholine(1+) is used to produce 1,2-diacyl-sn-glycero-3-phosphocholine(1+); carboxylic acid anion; choline alfoscerate [PMID 8083230, 15944408, 19019078, 19501189, 20705608]; coenzyme A(4-) [PMID 12925777, 16243729, 16704971, 16864775, 17182612, 18195019 and 6 more].
1-O-acyl-sn-glycero-3-phosphocholine(1+) reacts with acyl-CoA [PMID 16243729, 16704971, 16864775, 17182612, 18195019, 18458083 and 1 more].